Reaction: H(+) (MNXM1) [side 1] + ADP (MNXM40333) [side 1] + 17Alpha-Hydroxypregnenolone Sulfate (MNXM734396) [side 2] + phosphate (MNXM9) [side 1] = ATP (MNXM3) [side 1] + 17Alpha-Hydroxypregnenolone Sulfate (MNXM734396) [side 1] + H2O (WATER) [side 1]
Mass and charge balanced. Transport between compartments.
Compounds:
- H(+) (MNXM1; mnx:PROTON), H, charge 1, SMILES [H+]
- ADP (MNXM40333; chebi:456216), C10H12N5O10P2, charge -3, SMILES NC1=NC=NC2=C1N=CN2[C@@H]1O[C@H](COP(=O)([O-])OP(=O)([O-])[O-])[C@@H](O)[C@H]1O
- 17Alpha-Hydroxypregnenolone Sulfate (MNXM734396; biggM:CE1352), C21H31O6S, charge -1, SMILES CC(=O)[C@@]1(O)CC[C@H]2[C@@H]3CC=C4CC(OS(=O)(=O)[O-])CC[C@]4(C)[C@H]3CC[C@@]21C
- phosphate (MNXM9; chebi:43474), HO4P, charge -2, SMILES [H]OP(=O)([O-])[O-]
- ATP (MNXM3; chebi:30616), C10H12N5O13P3, charge -4, SMILES NC1=NC=NC2=C1N=CN2[C@@H]1O[C@H](COP(=O)([O-])OP(=O)([O-])OP(=O)([O-])[O-])[C@@H](O)[C@H]1O
- H2O (WATER; mnx:WATER), H2O, charge 0, SMILES [H]O[H]

The same reaction in each source database:
- BiGG: ADP C10H12N5O10P2 [cytosol] + H+ [cytosol] + Phosphate [cytosol] + 17Alpha-Hydroxypregnenolone Sulfate [extracellular] = ATP C10H12N5O13P3 [cytosol] + H2O H2O [cytosol] + 17Alpha-Hydroxypregnenolone Sulfate [cytosol]
- VMH: Water [cytosol] + ATP [cytosol] + 17alpha-hydroxypregnenolone sulfate [cytosol] => h [cytosol] + ADP [cytosol] + hydrogenphosphate [cytosol] + 17alpha-hydroxypregnenolone sulfate [extracellular]

Names: Transport of 17Alpha-Hydroxypregnenolone Sulfate, Extracellular

Source identifiers: BiGG CE1352te, VMH CE1352te
MetaNetX MNXR155139
